EC 3.2.2.26: futalosine hydrolase

Other names: futalosine nucleosidase
Class: Hydrolases (EC 3.-.-.-) > Glycosylases (EC 3.2.-.-) > Hydrolyzing N-glycosyl compounds (EC 3.2.2.-)
Reaction catalysed:
- futalosine + H2O = dehypoxanthine futalosine + hypoxanthine
Rhea reactions: futalosine + H2O = dehypoxanthine futalosine + hypoxanthine (RHEA:25904)
Comments:
- This enzyme, which is specific for futalosine, catalyzes the second step of a novel menaquinone biosynthetic pathway that is found in some prokaryotes.
Pathways recorded on its proteins:
- Quinol/quinone metabolism; menaquinone biosynthesis (3)

Swiss-Prot proteins (3 in 3 organisms):
- Acidothermus cellulolyticus (strain ATCC 43068 / DSM 8971 / 11B): mqnB (A0LR22)
- Streptomyces coelicolor (strain ATCC BAA-471 / A3(2) / M145): mqnB (Q9KXN0)
- Thermus thermophilus (strain ATCC 27634 / DSM 579 / HB8): mqnB (Q5SKT7)
